5-iodo-3-(2-azetidinylmethoxy)pyridine
organism not stated, Comparative Toxicogenomics Database, MeSH C426745

Interactions in context:
- 5-iodo-3-(2-azetidinylmethoxy)pyridine binds to and results in increased activity of CHRNB2 protein (PMID 21715663)
